Organisms with evidence: Setaria italica, Sorghum bicolor, Zea mays, Zea mays
Source: PlantCyc 17.0

Reactions in order:
1. pyruvate [in] => pyruvate [out]
   no enzyme is linked to this step in the database
2. pyruvate + phosphate + ATP <=> H+ + phosphoenolpyruvate + AMP + pyrophosphate (EC 2.7.9.1)
   enzyme: pyruvate, phosphate dikinase [Zea mays], encoded by pdk1 cytosol (Zm00001d038163); located in plastid stroma, cytosol; evidence: PMID 3006590, 1668653, 19329568. Note: Very abundant in leaves. Levels are higher in mesophyll cells, but also occurs in bundle sheath cells. Activity requires light to be active, and rapidly responds to light intensities. A bifunctional PDK regulatory protein phosphorylates a threonine in the active site, and also, dephosphorylates the same PDK threonine. The unphosphorylated protein is active. The chloroplastic isoform encoded by pdk1 has an additional 65 amino acids over the cytosolic isoform encoded by pdk1 cytosol, and transcribed from a different pdk1 promoter. The mature chloroplast isoform is nearly identical to the cytosolic save for the first 10 amino acids (66-75 on the plastid form). The cytosolic isoform, read from a different promoter on the pdk1 gene, is prevalent in late endosperm development, and functions distinct from the canonical C4-PDK, encoded in the pdk1 cytosol transcript.
   enzyme: pyruvate phosphate dikinase [Megathyrsus maximus], gene not recorded
3. phosphoenolpyruvate + hydrogen carbonate => phosphate + oxaloacetate (EC 4.1.1.31)
   enzyme: phosphoenolpyruvate carboxylase [Amaranthus hypochondriacus], gene not recorded; activated by phosphate
   enzyme: phosphoenolpyruvate carboxylase [Megathyrsus maximus], gene not recorded; evidence: PMID 17337522. Note: In Panicum maximum, two critical enzymes of the C4 pathway phosphoenolpyruvate carboxylase (PEPC) and phosphoenolpyruvate carboxykinase (PEPCK) were found to be coordinately regulated by light and CO2. Under high light intensity and high CO2 concentrations, PEPC was maximally phosphorylated which led to its maximum activation. Under the same conditions, PEPCK was dephosphorylated which however led to its activation. The two enzymes showed very similar but inverse pattern of phosphorylation in response to light and CO2. In addition, the PEPC activity from Panicum maximum was found to be cold-sensitive. Assay of an unpurified protein extracts indicated a loss of 40-60% activity after a cold treatment (45 min or 60 min incubation at 0 degree, Celsius).
   enzyme: phosphoenolpyruvate carboxylase [Panicum miliaceum], gene not recorded
   enzyme: phosphoenolpyruvate carboxylase, gene not recorded; activated by phosphoenolpyruvate, glycine (allosteric), β-D-glucose 6-phosphate (allosteric); inhibited by L-aspartate (allosteric), (S)-malate (allosteric); evidence: PMID 10652147, 10531501, 3355158. Note: There are at least three isozymes of phosphoenolpyruvate carboxylase (PEPC) in maize, the C3 form (involved in C3 photosynthesis, Calvin cycle), the C4 form (involved in C4 photosynthesis, described here), and the root form. The C4 PEPC is located in the cytosol of mesophyll cells of leaves and is encoded by the maize pep1 gene. The C4 PEPC is reversibly regulated by phosphorylation. It is phosphorylated at a conserved N-terminal serine during the day time to become a more active form and dephosphorylated during the night to a less active form.
   enzyme: phosphoenolpyruvate carboxylase [Arabidopsis thaliana], encoded by PPC3 (AT3G14940); evidence: PMID 17894783, 20202167. Note: Phosphoenolpyruvate carboxylase (PEPC) is an enzyme often associated with photosynthesis in C4 plants such as Zea mays (see ZmPEPC). However, in C3 plants, such as Arabidopsis thaliana col, this enzyme may also play a role in several processes such as replenishing depleted TCA cycle compounds that have been used for nitrogen assimilation or providing carbon skeletons for nitrogen remobilization during senescence [PMID 17894783, 20202167]. There are two types of PEPCs found in plants. This PPC3 enzyme is one of three "plant-type PEPCs" found in Arabidopsis thaliana col. Overexpression of this enzyme in E.coli increased the PEP carboxylase activity of the extract indicating that this protein does have catalytic activty. Interestingly, PPC3 and the other plant-type PEPCs may interact with with bacterial-type PEPCs to form complexes that allow PEPC activity to persist under conditions that would normally inhibit plant-type PEPC activity. Arabidopsis has one bacterial-type PEPC, PPC4. When expressed alone in E.coli this protein had no PEPC activity. However, when the RcPPC4 ortholog from Ricinus communis (castor bean) was incubated with PPC3 from Arabidopsis, an active heterooligomeric complex with novel PEPC enzymatic properties was generated. This supports the previous finding of this type of heterooligomeric complex in vivo in castor bean. Further work will be required to determine if a similar complex is formed in Arabidopsis, and, if so, what its enzymatic properties and biological significance are.
4. H+ + NADPH + oxaloacetate <=> (S)-malate + NADP+ (EC 1.1.1.82)
   enzyme: malate dehydrogenase (NADP) [Megathyrsus maximus], gene not recorded
   enzyme: NADP malate dehydrogenase [Zea mays], encoded by G-61. Note: This enzyme is located in the chloroplasts of mesophyll cells.
   enzyme: malate dehydrogenase (NADP) [Spinacia oleracea], gene not recorded; located in chloroplast
5. (S)-malate => (S)-malate (transport across a membrane, sides not stored in this copy)
   no enzyme is linked to this step in the database
6. (S)-malate + NADP+ => pyruvate + CO2 + NADPH (EC 1.1.1.40)
   enzyme: malate dehydrogenase NADP+ (oxaloacetate-decarboxylating) [Zea mays], encoded by me1. Note: The ME3 (aka ME1) malic enzyme is located in the chloroplasts of bundle sheath cells and is the main enzyme that decarboxylates malate in the bundle sheath.
   enzyme: NADP-malic enzyme [Arabidopsis thaliana], encoded by NADP-ME2 (AT5G11670); located in cytosol; evidence: PMID 19807880, 18288573, 16113210. Note: The NADP-ME2 enzyme catalyzes the NADP+- dependent oxidative decarboxylation of (S)-malate leading to the formation of pyruvate [PMID 19725876, 16113210, 18288573]. It can also act in the reverse direction in a reductive carboxylation reaction. In addition, it can also carry out pyruvate reduction and oxaloacetate decarboxylation in vitro though these reactions were observed under non-physiological conditions (e.g. pH 5.5). NADP-ME2 can form homooligomers, most likely octamers and/or hexamers. It is one of the three cytosolic isoforms found in Arabidopis [PMID 19725876, 16113210, 18288573]. The NADP-ME2 transcript appears to be constitutively expressed based on RT-PCR analyses. Based on mutant analyses, NADP-ME2 appears to be the major source of NADP-ME activity in mature Arabidopsis plants. It may serve several purposes including providing reducing power for monolignol biosynthesis for lignin production, for controlling pH in the xylem via regulation of malate levels, and for also providing reducing power in general for several biosynthetic processes that take place in the cytosol.
   enzyme: NADP-malic enzyme [Arabidopsis thaliana], encoded by NADP-ME4 (AT1G79750); located in chloroplast; evidence: PMID 18288573, 16113210. Note: The NADP-ME4 enzyme catalyzes the NADP+- dependent oxidative decarboxylation of (S)-malate leading to the formation of pyruvate [PMID 16113210, 18288573]. It can also act in the reverse direction in a reductive carboxylation reaction. In fact, its activity in this reverse direction was almost 2-fold higher than its activity in the forward direction. This activity was substantially inhibited by malate. In addition, NADP-ME4 can also carry out pyruvate reduction and oxaloacetate decarboxylation in vitro though these reactions were observed under non-physiological conditions (e.g. pH 5.5). NADP-ME4 can form both dimers and tetramers. In a family of four NADP-MEs found in Arabidopsis, it is the only one that localizes to the plastid while the other three appear to be cytosolic [PMID 16113210, 18288573]. The NADP-ME4 transcript appears to be constitutively expressed based on RT-PCR analyses. NADP-ME4 may play a role in providing pyruvate for acetyl-CoA production to serve as an input into fatty acid biosynthesis initiation (type II).
   enzyme: malate dehydrogenase (oxaloacetate-decarboxylating) (NADP+) [Zea mays], encoded by me2 (Zm00001d037962)
   enzyme: NADP-malic enzyme [Arabidopsis thaliana], encoded by NADP-ME1 (AT2G19900); evidence: PMID 18288573, 16113210. Note: The NADP-ME1 enzyme catalyzes the NADP+- dependent oxidative decarboxylation of (S)-malate leading to the formation of pyruvate [PMID 16113210, 18288573]. It can also act in the reverse direction in a reductive carboxylation reaction. In addition, it can also carry out pyruvate reduction and oxaloacetate decarboxylation in vitro though these reactions were observed under non-physiological conditions (e.g. pH 5.5). NADP-ME1 can form homooligomers, most likely octamers and/or hexamers. It is also believed to be a cytosolic protein [PMID 16113210, 18288573]. The NADP-ME1 transcript appears to be preferentially expressed in roots based on RT-PCR analyses. More specifically, promoter:GUS experiments reveal that it is expressed during the late stages of embryogenesis, that during germination, its expression is restricted to the root tip, and in mature plants, it is only detected in some secondary roots. This enzyme is notably different from the other NADP-MEs from Arabidopsis based on its catalytic properties. Its exact function in vivo has not be determined but it may play a role in organic acid cycling and may employ respiratory CO2 in this process.
   enzyme: NADP-malic enzyme [Arabidopsis thaliana], encoded by NADP-ME3 (AT5G25880); located in cytosol; evidence: PMID 18288573, 16113210. Note: The NADP-ME3 enzyme catalyzes the NADP+- dependent oxidative decarboxylation of (S)-malate leading to the formation of pyruvate [PMID 19725876, 16113210, 18288573]. It can also act in the reverse direction in a reductive carboxylation reaction and can utilize NAD+ for the oxidative decarboxylation of (S)-malate, but with a lower kcat than in the presence of NADP+. In addition, it can also carry out pyruvate reduction and oxaloacetate decarboxylation in vitro though these reactions were observed under non-physiological conditions (e.g. pH 5.5). NADP-ME3 can form homooligomers, most likely octamers and/or hexamers. It is one of the three cytosolic isoforms in Arabidopsis [PMID 19725876, 16113210, 18288573]. The NADP-ME3 transcript appears to be preferentially expressed in trichomes and pollen. In the trichomes, this enzyme may provide reducing power to help with glutathione-mediated detoxification of xenobiotics and cytotoxins.
   follows step 4
7. CO2 + H2O <=> hydrogen carbonate + H+ (EC 4.2.1.1)
   enzyme: carbonic anhydrase [Chlamydomonas reinhardtii], encoded by Cre12.g485050; evidence: PMID 17557885. Note: carbonic anhydrase 6, beta type, choroplast stroma localization: chloroplast stroma MapMan: 8.3 TCA / org. transformation.carbonic anhydrases  CATALYTIC ACTIVITY: H(2)CO(3) = CO(2) + H(2)O. SIMILARITY: Belongs to the beta-class carbonic anhydrase family.
   enzyme: carbonate dehydratase [Zea mays], encoded by Zm00001d044096, cah1 (Zm00001d044099)

Genes (12): pdk1 cytosol, PPC3, G-61, me1, NADP-ME2, NADP-ME4, me2, NADP-ME1, NADP-ME3, Cre12.g485050, Zm00001d044096, cah1

The pathway described above is: C4 photosynthetic carbon assimilation cycle, NADP-ME type

Identifier: PWY-241
Pathway class: Photosynthesis
Expected taxonomic range: Embryophyta
References: PMID 2841317, 3341761, 2297221, 1302051

Summary:
RUBISCO (ribulose bisphosphate carboxylase/oxygenase) has both carboxylase (photosynthetic CO2 fixation) and oxygenase (photorespiration) activity. The carboxylase activity requires high CO2/O2 ratio to fix CO2, whereas the oxygenase activity acts at a decreased CO2/O2 ratio. At the time of RUBISCO's first evolution, atmospheric CO2 concentration was very high and favored carboxylase activity. However, later in evolution, atmospheric O2 began to rise and RUBISCO oxygenase activity increased while carboxylase activity decreased. At current CO2 levels, photorespiration can reduce photosynthesis by more than 40%. C4 plants have evolved to response to lowered CO2 level. The C4 photosynthetic carbon assimilation cycle transports CO2 from mesophyll cells to bundle sheath cells via C4 acids and generates a much higher concentration of CO2 in the bundle sheath cells. The result is a suppression of photorespiration and the maximization of photosynthesis. There are three variations of the C4 photosynthetic carbon assimilation cycle. Here the presented one is the so-called NADP-ME (NADP-malic enzyme) variant, found in major C4 crops such as maize, sorghum, and sugar cane.
